Organism: Canis lupus familiaris
Source: CORUM
Purification: coimmunoprecipitation
Reference: PMID 11179419

Subunits (4):
- SDCBP (syndecan binding protein): Uncharacterized protein
- CTNNB1 (catenin beta 1): Catenin beta-1
- CTNNA1 (catenin alpha 1): Catenin alpha 1
- CDH1 (cadherin 1): Cadherin-1

Complex: SDCBP-CTNNB1-CTNNA1-CDH1 complex
Functions: cell-cell junction assembly
